Ortholog: glycerophospholipid arachidonoyl-transferase (CoA-independent)
KEGG ortholog K29024
Symbol: TMEM164
EC: 2.3.1.147

## Genes in model organisms
- Homo sapiens (human): TMEM164
- Drosophila melanogaster (fruit fly): CG14591
- Rattus norvegicus (rat): Tmem164
